EC 3.4.11.2: membrane alanyl aminopeptidase (BRENDA) (part 13 of 21)
Reaction: Release of an N-terminal amino acid, Xaa-/-Yaa- from a peptide, amide or arylamide. Xaa is preferably Ala, but may be most amino acids including Pro (slow action). When a terminal hydrophobic residue is followed by a prolyl residue, the two may be released as an intact Xaa-Pro dipeptide

IC50 (continued):
- 0.2068 mM for 4-(benzylamino)-2-cinnamamido-4-oxobutanoic acid (in 0.05 mM PBS, pH 7.2, at 37°C); Sus scrofa [Liu 2009a]
- 0.2072 mM for (S,E)-4-(3-(3,4-dimethoxyphenyl)acrylamido)-5-(isopropylamino)-5-oxopentanoic acid (in 50 mM PBS, pH 7.2 at 37°C); Sus scrofa [Li 2009b]
- 0.21 mM for 1-aminopentylphosphonic acid mono-(4-methoxyphenyl) ester (in sodium phosphate buffer (pH 7.2), at 25°C); Sus scrofa [Grzywa 2010b]
- 0.2151 mM for N6-[(benzyloxy)carbonyl]-N2-[(2E)-3-phenylprop-2-enoyl]-L-lysine; Homo sapiens [Zhang 2008b]
- 0.2151 mM for N6-[(benzyloxy)carbonyl]-N2-cinnamoyl-L-lysine (in 50 mM PBS, pH 7.2, at 37°C); Sus scrofa [Wang 2008]
- 0.2156 mM for (2R)-N-[5-phenyl-1,3,4-thiadiazol-2-yl]-2-[(cinnamoyl)amino]-propanamide (in 50 mM PBS, pH 7.2, at 37°C); Sus scrofa [Tu 2008]
- 0.2196 mM for N6-[(benzyloxy)carbonyl]-N2-(pyridin-3-ylcarbonyl)-L-lysine; Homo sapiens [Zhang 2008b]
- 0.2213 mM for N-[5-(4-chlorophenyl)-1,3,4-thiadiazol-2-yl]-2-[(phenylacetyl)amino]-glycine amide (in 50 mM PBS, pH 7.2, at 37°C); Sus scrofa [Li 2008]
- 0.2322 mM for 2-cinnamamido-4-(octylamino)-4-oxobutanoic acid (in 0.05 mM PBS, pH 7.2, at 37°C); Sus scrofa [Liu 2009a]
- 0.2324 mM for 2-cinnamamido-4-oxo-4-(phenylamino) butanoic acid (in 0.05 mM PBS, pH 7.2, at 37°C); Sus scrofa [Liu 2009a]
- 0.2326 mM for (2R,3S)-2-amino-N-butyl-3-hydroxy-3-(4-nitrophenyl)propanamide (in 50 mM PBS buffer, pH 7.2, at 37°C); Sus scrofa [Yang 2009]
- 0.2342 mM for N-[5-(4-bromophenyl)-1,3,4-thiadiazol-2-yl]-2-[(phenylacetyl)amino]-glycine amide (in 50 mM PBS, pH 7.2, at 37°C); Sus scrofa [Li 2008]
- 0.2375 mM for (S,E)-4-(3-(3,4-dimethoxyphenyl)acrylamido)-5-oxo-5-(propylamino)pentanoic acid (in 50 mM PBS, pH 7.2 at 37°C); Sus scrofa [Li 2009b]
- 0.2389 mM for N-[5-(4-bromophenyl)-1,3,4-thiadiazol-2-yl]-2-[(phenylsulfonyl)amino]-glycine amide (in 50 mM PBS, pH 7.2, at 37°C); Sus scrofa [Li 2008]
- 0.2507 mM for (2R,3S)-2-amino-3-hydroxy-N-isopropyl-3-(4-nitrophenyl)propanamide (in 50 mM PBS buffer, pH 7.2, at 37°C); Sus scrofa [Yang 2009]
- 0.2513 mM for (2R,3S)-2-amino-N-cyclohexyl-3-hydroxy-3-(4-nitrophenyl)propanamide (in 50 mM PBS buffer, pH 7.2, at 37°C); Sus scrofa [Yang 2009]
- 0.2634 mM for 4-(2-chlorophenylamino)-2-cinnamamido-4-oxobutanoic acid (in 0.05 mM PBS, pH 7.2, at 37°C); Sus scrofa [Liu 2009a]
- 0.2731 mM for 2-cinnamamido-4-(4-nitrophenylamino)-4-oxobutanoic acid (in 0.05 mM PBS, pH 7.2, at 37°C); Sus scrofa [Liu 2009a]
- 0.2772 mM for N1-[(2R)-2-amino-3-phenylpropyl]-N-(3,5-dinitrobenzoyl)-L-phenylalaninamide hydrochloride; Homo sapiens [Shang 2009]
- 0.2875 mM for (2R)-N-[5-(4-chlorophenyl)-1,3,4-thiadiazol-2-yl]-2-[(benzoyl)amino]-propanamide (in phosphate sodium buffer (pH 7.2, 50 mM), at 37°C); Homo sapiens [Li 2009c]
- 0.2895 mM for N-[(2R)-2-amino-3-phenylpropyl]-3-phenylpropanamide hydrochloride (in 50 mM PBS, pH 7.2, at 37°C); Sus scrofa [Shang 2008b]
- 0.2916 mM for N6-[(benzyloxy)carbonyl]-N2-isonicotinoyl-L-lysine (in 50 mM PBS, pH 7.2, at 37°C); Sus scrofa [Wang 2008]
- 0.2966 mM for (2R)-N-[5-(4-bromophenyl)-1,3,4-thiadiazol-2-yl]-2-[(phenylacetyl)-amino]-propanamide (in phosphate sodium buffer (pH 7.2, 50 mM), at 37°C); Homo sapiens [Li 2009c]
- 0.2966 mM for (2R)-N-[5-(4-bromophenyl)-1,3,4-thiadiazol-2-yl]-2-[(phenylacetyl)amino]-propanamide (in 50 mM PBS, pH 7.2, at 37°C); Sus scrofa [Li 2008]
- 0.3025 mM for (2R,3S)-2-amino-N-(4-fluorobenzyl)-3-hydroxy-3-(4-nitrophenyl)propanamide (in 50 mM PBS buffer, pH 7.2, at 37°C); Sus scrofa [Yang 2009]
- 0.3089 mM for (2R)-N-[5-(4-bromophenyl)-1,3,4-thiadiazol-2-yl]-2-[(benzoyl)amino]-propanamide (in phosphate sodium buffer (pH 7.2, 50 mM), at 37°C); Homo sapiens [Li 2009c]
- 0.3091 mM for (2R)-N-[5-(4-nitrorophenyl)-1,3,4-thiadiazol-2-yl]-2-[(phenylacetyl)-amino]-propanamide (in phosphate sodium buffer (pH 7.2, 50 mM), at 37°C); Homo sapiens [Li 2009c]
- 0.3091 mM for (2R)-N-[5-(4-nitrorophenyl)-1,3,4-thiadiazol-2-yl]-2-[(phenylacetyl)amino]-propanamide (in 50 mM PBS, pH 7.2, at 37°C); Sus scrofa [Li 2008]
- 0.3178 mM for (2R)-N-[5-(4-nitrorophenyl)-1,3,4-thiadiazol-2-yl]-2-[(benzoyl)amino]-propanamide (in phosphate sodium buffer (pH 7.2, 50 mM), at 37°C); Homo sapiens [Li 2009c]
- 0.3347 mM for (S,E)-2-(3-(3,4-dimethoxyphenyl)acrylamido)-N1,N5-di-p-tolylpentanediamide (in 50 mM PBS, pH 7.2 at 37°C); Sus scrofa [Li 2009b]
- 0.3378 mM for (2R)-N-[5-(4-methylphenyl)-1,3,4-thiadiazol-2-yl]-2-[(phenylsulfonyl)-amino]-propanamide (in phosphate sodium buffer (pH 7.2, 50 mM), at 37°C); Homo sapiens [Li 2009c]
- 0.3378 mM for (2R)-N-[5-(4-methylphenyl)-1,3,4-thiadiazol-2-yl]-2-[(phenylsulfonyl)amino]-propanamide (in 50 mM PBS, pH 7.2, at 37°C); Sus scrofa [Li 2008]
- 0.3455 mM for N-[5-(4-methylphenyl)-1,3,4-thiadiazol-2-yl]-2-[(phenylacetyl)amino]-glycine amide (in 50 mM PBS, pH 7.2, at 37°C); Sus scrofa [Li 2008]
- 0.3485 mM for 4-(4-chlorophenylamino)-2-cinnamamido-4-oxobutanoic acid (in 0.05 mM PBS, pH 7.2, at 37°C); Sus scrofa [Liu 2009a]
- 0.366 mM for N1-[(2R)-2-amino-3-phenylpropyl]-N-(3-phenylpropanoyl)-L-phenylalaninamide hydrochloride; Homo sapiens [Shang 2009]
- 0.3713 mM for (S,E)-2-(3-(3,4-dimethoxyphenyl)acrylamido)-N1,N5-bis(4-fluorophenyl)pentanediamide (in 50 mM PBS, pH 7.2 at 37°C); Sus scrofa [Li 2009b]
- 0.3732 mM for (2R)-N-[5-phenyl-1,3,4-thiadiazol-2-yl]-2-[(phenylsulfonyl)amino]-propanamide (in 50 mM PBS, pH 7.2, at 37°C); Sus scrofa [Li 2008]
- 0.3732 mM for (2R)-N-[5-phenyl-1,3,4-thiadiazol-2-yl]-2-[(phenylsulfonyl)amino]-propanamide (in phosphate sodium buffer (pH 7.2, 50 mM), at 37°C); Homo sapiens [Li 2009c]
- 0.3878 mM for 2-cinnamamido-4-(hexylamino)-4-oxobutanoic acid (in 0.05 mM PBS, pH 7.2, at 37°C); Sus scrofa [Liu 2009a]
- 0.4052 mM for (S,E)-2-(3-(3,4-dimethoxyphenyl)acrylamido)-N1,N5-bis(2-fluorophenyl)pentanediamide (in 50 mM PBS, pH 7.2 at 37°C); Sus scrofa [Li 2009b]
- 0.4052 mM for (S,E)-N1,N5-bis(4-chlorophenyl)-2-(3-(3,4-dimethoxyphenyl)acrylamido)pentanediamide (in 50 mM PBS, pH 7.2 at 37°C); Sus scrofa [Li 2009b]
- 0.4086 mM for 3-amino-N-[(2R)-2-amino-3-phenylpropyl]propionamide hydrochloride (in 50 mM PBS, pH 7.2, at 37°C); Sus scrofa [Shang 2008b]
- 0.4382 mM for 2-cinnamamido-N4-dodecyl-N1-hydroxysuccinamide (in 0.05 mM PBS, pH 7.2, at 37°C); Sus scrofa [Liu 2009a]
- 0.476 mM for (2S)-2-amino-3-methyl-N-[(2R)-2-amino-3-phenylpropyl]propionamide hydrochloride (in 50 mM PBS, pH 7.2, at 37°C); Sus scrofa [Shang 2008b]
- 0.4918 mM for (2E)-N-[(2R)-2-amino-3-phenylpropyl]-3-(3,4-dihydroxyphenyl)-acrylamide hydrochloride (in 50 mM PBS, pH 7.2, at 37°C); Sus scrofa [Shang 2008b]
- 0.5 mM for 3-amino-1,2,3,4-tetrahydronaphthalene-2-phosphonic acid; Sus scrofa [Albrecht 2006]
- 0.5215 mM for L-alanyl-N1-[(2R)-2-amino-3-phenylpropyl]-L-leucinamide hydrochloride; Homo sapiens [Shang 2009]
- 0.5217 mM for (2R,3S)-2-amino-3-hydroxy-3-(4-nitrophenyl)-N-pentylpropanamide (in 50 mM PBS buffer, pH 7.2, at 37°C); Sus scrofa [Yang 2009]
- 0.5696 mM for N6-[(benzyloxy)carbonyl]-N-hydroxy-N2-[(2E)-3-phenylprop-2-enoyl]-L-lysinamide; Homo sapiens [Zhang 2008b]
- 0.5696 mM for N6-[(benzyloxy)carbonyl]-N2-cinnamoyl-N1-hydroxy-L-lysinamide (in 50 mM PBS, pH 7.2, at 37°C); Sus scrofa [Wang 2008]
- 0.5776 mM for (S,E)-N1,N5-bis(4-bromophenyl)-2-(3-(3,4-dimethoxyphenyl)acrylamido)pentanediamide (in 50 mM PBS, pH 7.2 at 37°C); Sus scrofa [Li 2009b]
- 0.5958 mM for (2E)-N-[(2R)-2-Amino-3-phenylpropyl]-3-phenylacrylamide hydrochloride (in 50 mM PBS, pH 7.2, at 37°C); Sus scrofa [Shang 2008b]
- 0.6928 mM for N1-[(2R)-2-amino-3-phenylpropyl]-N-(4-chlorobutanoyl)-L-phenylalaninamide hydrochloride; Homo sapiens [Shang 2009]
- 0.7186 mM for 4-(3-chlorophenylamino)-2-cinnamamido-4-oxobutanoic acid (in 0.05 mM PBS, pH 7.2, at 37°C); Sus scrofa [Liu 2009a]
- 0.7273 mM for N-[5-phenyl-1,3,4-thiadiazol-2-yl]-2-[(phenylacetyl)amino]-glycine amide (in 50 mM PBS, pH 7.2, at 37°C); Sus scrofa [Li 2008]
- 0.7392 mM for 2-cinnamamido-4-(naphthalene-1-ylamino)-4-oxobutanoic acid (in 0.05 mM PBS, pH 7.2, at 37°C); Sus scrofa [Liu 2009a]
- 0.79 mM for 3-amino-3,4-dihydro-1H-naphthalen-2-one O-benzyloxime; Sus scrofa [Albrecht 2006]
- 0.805 mM for (R)-5-(2-chloroethylamino)-5-oxo-4-(3,4,5-trimethoxybenzamido)pentanoic acid (in 50 mM PBS, pH 7.2 at 37°C); Sus scrofa [Li 2009a]
- 0.9156 mM for N-[5-(4-nitrophenyl)-1,3,4-thiadiazol-2-yl]-2-[(phenylsulfonyl)amino]-glycine amide (in 50 mM PBS, pH 7.2, at 37°C); Sus scrofa [Li 2008]
- 0.962 mM for 2-cinnamamido-4-(dodecylamino)-4-oxobutanoic acid (in 0.05 mM PBS, pH 7.2, at 37°C); Sus scrofa [Liu 2009a]
- 0.9701 mM for N-[5-phenyl-1,3,4-thiadiazol-2-yl]-2-[(phenylsulfonyl)amino]-glycine amide (in 50 mM PBS, pH 7.2, at 37°C); Sus scrofa [Li 2008]
- 1 mM for (2S)-2-amino-N-[(2R)-2-amino-3-phenylpropyl]-propionamide hydrochloride (IC50 above 1.0 mM, in 50 mM PBS, pH 7.2, at 37°C); Sus scrofa [Shang 2008b]
- 1 mM for 2-amino-N-[(2R)-2-amino-3-phenylpropyl]acetamide hydrochloride (IC50 above 1.0 mM, in 50 mM PBS, pH 7.2, at 37°C); Sus scrofa [Shang 2008b]
- 1 mM for N-[(2R)-2-amino-3-phenylpropyl]-2-[2-[(2,6-dichlorophenyl)amino]phenyl]acetamide hydrochloride (IC50 above 1.0 mM, in 50 mM PBS, pH 7.2, at 37°C); Sus scrofa [Shang 2008b]
- 1 mM for N-[(2R)-2-amino-3-phenylpropyl]-2-phenylacetamide hydrochloride (IC50 above 1.0 mM, in 50 mM PBS, pH 7.2, at 37°C); Sus scrofa [Shang 2008b]
- 1 mM for N-[(2R)-2-amino-3-phenylpropyl]-4-phenylbutanamide hydrochloride (IC50 above 1.0 mM, in 50 mM PBS, pH 7.2, at 37°C); Sus scrofa [Shang 2008b]
- 1 mM for N-[(2R)-2-amino-3-phenylpropyl]-L-glutamamide hydrochloride (IC50 above 1.0 mM, in 50 mM PBS, pH 7.2, at 37°C); Sus scrofa [Shang 2008b]
- 1.049 mM for N1-[(2R)-2-amino-3-phenylpropyl]-N-(2,4-dichlorobenzoyl)-L-cysteinamide hydrochloride; Homo sapiens [Shang 2009]
- 1.121 mM for N6-[(benzyloxy)carbonyl]-N2-2-furoyl-L-lysine (in 50 mM PBS, pH 7.2, at 37°C); Sus scrofa [Wang 2008]
- 1.206 mM for N4-(3-chlorophenyl)-2-cinnamamido-N1-hydroxysuccinamide (in 0.05 mM PBS, pH 7.2, at 37°C); Sus scrofa [Liu 2009a]
- 1.247 mM for N6-[(benzyloxy)carbonyl]-N2-(2-thienylcarbonyl)-L-lysine (in 50 mM PBS, pH 7.2, at 37°C); Sus scrofa [Wang 2008]
- 1.389 mM for 6-((2R,3S)-2-amino-3-hydroxy-3-(4-nitrophenyl)-propanamido)hexanoic acid (in 50 mM PBS buffer, pH 7.2, at 37°C); Sus scrofa [Yang 2009]
- 1.39 mM for N1-[(2R)-2-amino-3-phenylpropyl]-N-(4-nitrobenzoyl)-Lphenylalaninamide hydrochloride; Homo sapiens [Shang 2009]
- 1.44 mM for 2-cinnamamido-N1-hydroxy-N4-(3-nitrophenyl)succinamide (in 0.05 mM PBS, pH 7.2, at 37°C); Sus scrofa [Liu 2009a]
- 1.457 mM for N1-[(2R)-2-amino-3-phenylpropyl]-N-(6-aminohexanoyl)-L-leucinamide hydrochloride; Homo sapiens [Shang 2009]
- 1.539 mM for N1-[(2R)-2-amino-3-phenylpropyl]-N-(6-aminohexanoyl)-L-phenylalaninamide hydrochloride; Homo sapiens [Shang 2009]
- 1.781 mM for 2-cinnamamido-4-(3-nitrophenylamino)-4-oxobutanoic acid (in 0.05 mM PBS, pH 7.2, at 37°C); Sus scrofa [Liu 2009a]
- 1.8 mM for 3-amino-3,4-dihydro-1H-naphthalen-2-one oxime; Sus scrofa [Albrecht 2006]
- 1.88 mM for (2S)-2-amino-N-[(3S)-1-[2-(hydroxyamino)-2-oxoethyl]-2,6-dioxopiperidin-3-yl]-3-phenylpropanamide (in PBS buffer, at 37°C); Homo sapiens [Inagaki 2010]
- 2.05 mM for 2-cinnamamido-N1-hydroxy-N4-(naphthalene-1-yl)succinamide (in 0.05 mM PBS, pH 7.2, at 37°C); Sus scrofa [Liu 2009a]
- 2.132 mM for (S,E)-2-[3-(3,4-dimethoxyphenyl)acrylamido]-N1,N5-[(R)-1,4-dimethoxy-1,4-dioxobutan]pentanediamide (in 50 mM PBS, pH 7.2 at 37°C); Sus scrofa [Li 2009b]
- 2.2 mM for 2-cinnamamido-4-(isopropylamino)-4-oxobutanoic acid (in 0.05 mM PBS, pH 7.2, at 37°C); Sus scrofa [Liu 2009a]
- 2.263 mM for N1-[(2R)-2-amino-3-phenylpropyl]-N-(2,4-dichlorobenzoyl)-L-phenylalaninamide hydrochloride; Homo sapiens [Shang 2009]
- 2.891 mM for 4-((2R,3S)-2-amino-3-hydroxy-3-(4-nitrophenyl)-propanamido)butanoic acid (in 50 mM PBS buffer, pH 7.2, at 37°C); Sus scrofa [Yang 2009]
- 3.244 mM for glycyl-N1-[(2R)-2-amino-3-phenylpropyl]-L-leucinamide hydrochloride; Homo sapiens [Shang 2009]
- 3.25 mM for bestatin (poor inhibitor, IC50: 3.25 mM); Bombyx mori [Hua 1998]
- 9.108 mM for 2-cinnamamido-4-oxo-4-(propylamino) butanoic acid (in 0.05 mM PBS, pH 7.2, at 37°C); Sus scrofa [Liu 2009a]

KM:
- reaction kinetics, kinetics of the interation between APN96 and insecticidal Cry1Ac toxin, pH 8.0; Bombyx mori [Shitomi 2006]
- steady-state kinetics; Escherichia coli [Golich 2006]
- 0.011 mM for L-Ala-7-amido-4-methylcoumarin (pH 7.0, 30°C); Mizuhopecten yessoensis [Umetsu 2003]
- 0.02 mM for L-Met-2-naphthylamide; Homo sapiens [McClellan 1980]
- 0.02 mM for Leu-2-naphthylamide (from brain); Rattus norvegicus [Gros 1985]
- 0.025 mM for L-Arg-2-naphthylamide (from kidney); Rattus norvegicus [Gros 1985]
- 0.025 mM for Leu-4-methylcoumarin 7-amide; Streptococcus salivarius [Midwinter R.G.; Pritchard 1994]
- 0.025 mM for Lys-2-naphthylamide; Homo sapiens [McClellan 1980]
- 0.027 mM for L-Arg-2-naphthylamide (from brain); Rattus norvegicus [Gros 1985]
- 0.027 mM for L-hArg-7-amido-4-carbamoylmethylcoumarin (pH 7.5, 37°C); Neisseria meningitidis [Weglarz-Tomczak 2013]
- 0.027 mM for Leu-2-naphthylamide (from kidney); Rattus norvegicus [Gros 1985]
- 0.028 mM for L-Nva-7-amido-4-carbamoylmethylcoumarin (pH 7.5, 37°C); Neisseria meningitidis [Weglarz-Tomczak 2013]
- 0.03 mM for L-Abu(Bth)-7-amido-4-carbamoylmethylcoumarin (pH 7.5, 37°C); Neisseria meningitidis [Weglarz-Tomczak 2013]
- 0.032 mM for L-Ala-4-nitroanilide (pH 7.0, 30°C); Mizuhopecten yessoensis [Umetsu 2003]
- 0.0329 mM for L-Leu-7-amido-4-methylcoumarin (pH 8, 37°C); Trypanosoma congolense [Pillay 2013]
- 0.038 mM for Ala-2-naphthylamide (from kidney); Rattus norvegicus [Gros 1985]
- 0.04 mM for Ala-2-naphthylamide (from brain); Rattus norvegicus [Gros 1985]
- 0.041 mM for L-hCha-7-amido-4-carbamoylmethylcoumarin (pH 7.5, 37°C); Neisseria meningitidis [Weglarz-Tomczak 2013]
- 0.045 mM for Leu5-enkephalin (from brain); Rattus norvegicus [Gros 1985]
- 0.045 mM for Met5-enkephalin (from brain); Rattus norvegicus [Gros 1985]
- 0.046 mM for L-Tyr-7-amido-4-carbamoylmethylcoumarin (pH 7.5, 37°C); Neisseria meningitidis [Weglarz-Tomczak 2013]
- 0.0467 mM for 9-(L-leucylamino)-5H-benzo[a]phenoxazin-5-iminium (37°C, pH 7.4); Homo sapiens [Gong 2016]
- 0.047 mM for L-hTyr-7-amido-4-carbamoylmethylcoumarin (pH 7.5, 37°C); Neisseria meningitidis [Weglarz-Tomczak 2013]
- 0.048 mM for L-Igl-7-amido-4-carbamoylmethylcoumarin (pH 7.5, 37°C); Neisseria meningitidis [Weglarz-Tomczak 2013]
- 0.04862 mM for L-Leu-7-amido-4-methylcoumarin (pH 8, 37°C); Trypanosoma congolense [Pillay 2013]
- 0.05 mM for L-2-NaI-7-amido-4-carbamoylmethylcoumarin (pH 7.5, 37°C); Neisseria meningitidis [Weglarz-Tomczak 2013]
- 0.05 mM for L-Glu(Bzl)-7-amido-4-carbamoylmethylcoumarin (pH 7.5, 37°C); Neisseria meningitidis [Weglarz-Tomczak 2013]
- 0.05 mM for Leu-2-naphthylamide; Escherichia coli [Yoshimoto 1988]
- 0.052 mM for L-Nle-7-amido-4-carbamoylmethylcoumarin (pH 7.5, 37°C); Neisseria meningitidis [Weglarz-Tomczak 2013]
- 0.054 mM for Lys-2-naphthylamide; Homo sapiens [Lalu 1986]
- 0.056 mM for L-hLeu-7-amido-4-carbamoylmethylcoumarin (pH 7.5, 37°C); Neisseria meningitidis [Weglarz-Tomczak 2013]
- 0.057 mM for 3-OH-L-Pro-2-NaI-7-amido-4-carbamoylmethylcoumarin (pH 7.5, 37°C); Neisseria meningitidis [Weglarz-Tomczak 2013]
- 0.0579 mM for Gly-7-amido-4-methylcoumarin (pH 8, 37°C); Trypanosoma congolense [Pillay 2013]
- 0.059 mM for 6-Obzl-L-Nle-7-amido-4-carbamoylmethylcoumarin (pH 7.5, 37°C); Neisseria meningitidis [Weglarz-Tomczak 2013]
- 0.059 mM for L-allyl-Gly-7-amido-4-carbamoylmethylcoumarin (pH 7.5, 37°C); Neisseria meningitidis [Weglarz-Tomczak 2013]
- 0.06 mM for L-Arg(NO2)-7-amido-4-carbamoylmethylcoumarin (pH 7.5, 37°C); Neisseria meningitidis [Weglarz-Tomczak 2013]
- 0.06 mM for Lys-4-methylcoumarin 7-amide; Streptococcus salivarius [Midwinter R.G.; Pritchard 1994]
- 0.06 mM for Met5-enkephalin (from kidney); Rattus norvegicus [Gros 1985]
- 0.06-0.076 mM for Leu-Gly; Rattus norvegicus [Wojnarowska 1975]
- 0.061 mM for L-neopentyl-Gly-7-amido-4-carbamoylmethylcoumarin (pH 7.5, 37°C); Neisseria meningitidis [Weglarz-Tomczak 2013]
- 0.064 mM for L-Arg-7-amido-4-carbamoylmethylcoumarin (pH 7.5, 37°C); Neisseria meningitidis [Weglarz-Tomczak 2013]
- 0.065 mM for Leu5-enkephalin (from kidney); Rattus norvegicus [Gros 1985]
- 0.067 mM for Leu-2-naphthylamide; Homo sapiens [McClellan 1980]
- 0.068 mM for L-Met-2-naphthylamide; Homo sapiens [Lalu 1986]
- 0.07 mM for L-Lys-4-nitroanilide (native enzyme, pH 7.0, 37°C); Streptomyces sp. [Hatanaka 2007]
- 0.07 mM for L-Val-2-naphthylamide; Homo sapiens [McClellan 1980]
- 0.075 mM for L-Arg-2-naphthylamide; Homo sapiens [Lalu 1986]
- 0.079 mM for L-hSer-7-amido-4-carbamoylmethylcoumarin (pH 7.5, 37°C); Neisseria meningitidis [Weglarz-Tomczak 2013]
- 0.08 mM for L-Met-7-amido-4-carbamoylmethylcoumarin (pH 7.5, 37°C); Neisseria meningitidis [Weglarz-Tomczak 2013]
- 0.08295 mM for Gly-7-amido-4-methylcoumarin (pH 8, 37°C); Trypanosoma congolense [Pillay 2013]
- 0.085 mM for L-Leu-7-amido-4-carbamoylmethylcoumarin (pH 7.5, 37°C); Neisseria meningitidis [Weglarz-Tomczak 2013]
- 0.086 mM for L-Met-7-amido-4-methylcoumarin (pH 8, 37°C); Trypanosoma congolense [Pillay 2013]
- 0.087 mM for Ala-2-naphthylamide; Homo sapiens [Tokioka-Terao 1984]
- 0.088 mM for L-Arg-2-naphthylamide; Homo sapiens [McClellan 1980]
- 0.088 mM for L-Lys-7-amido-4-carbamoylmethylcoumarin (pH 7.5, 37°C); Neisseria meningitidis [Weglarz-Tomczak 2013]
- 0.09 mM for Arg-4-nitroanilide; Streptococcus salivarius [Midwinter R.G.; Pritchard 1994]
- 0.091 mM for Ala-2-naphthylamide; Homo sapiens [McClellan 1980]
- 0.092 mM for L-Ile-2-naphthylamide; Homo sapiens [McClellan 1980]
- 0.092 mM for L-Lys-2-naphthylamide (pH 8.0, 37°C); Cucumis sativus [Yamauchi 2001]
- 0.095 mM for Leu-2-naphthylamide; Homo sapiens [Lalu 1986]
- 0.098 mM for L-Ala-7-amido-4-methylcoumarin (pH 8, 37°C); Trypanosoma congolense [Pillay 2013]
- 0.099 mM for L-Arg-2-naphthylamide (pH 8.0, 37°C); Cucumis sativus [Yamauchi 2001]
- 0.1 mM for L-hPhe-7-amido-4-carbamoylmethylcoumarin (pH 7.5, 37°C); Neisseria meningitidis [Weglarz-Tomczak 2013]
- 0.1-0.33 mM for amino acyl-4-methylcoumarin 7-amide (Ala-, Met-, Tyr-, Leu-, Phe-, Arg-, Lys-, Gly-derivatives); Homo sapiens [Huang 1997]
- 0.108 mM for Ser-2-naphthylamide; Homo sapiens [McClellan 1980]
- 0.11 mM for L-Lys-4-nitroanilide (recombinant enzyme, pH 7.0, 37°C); Streptomyces sp. [Hatanaka 2007]
- 0.11 mM for Phe-4-nitroanilide; Streptococcus salivarius [Midwinter R.G.; Pritchard 1994]
- 0.117 mM for L-Asp(Bzl)-7-amido-4-carbamoylmethylcoumarin (pH 7.5, 37°C); Neisseria meningitidis [Weglarz-Tomczak 2013]
- 0.117 mM for L-Gln-2-naphthylamide; Homo sapiens [Lalu 1986]
- 0.121 mM for L-Cha-7-amido-4-carbamoylmethylcoumarin (pH 7.5, 37°C); Neisseria meningitidis [Weglarz-Tomczak 2013]
- 0.121 mM for L-propargyl-Gly-7-amido-4-carbamoylmethylcoumarin (pH 7.5, 37°C); Neisseria meningitidis [Weglarz-Tomczak 2013]
- 0.13 mM for L-Ala-4-nitroanilide (pH 8.0); Bombyx mori [Shitomi 2006]
- 0.139 mM for L-Ala-7-amido-4-methylcoumarin (pH 8, 37°C); Trypanosoma congolense [Pillay 2013]
- 0.146 mM for L-hSer(Bzl)-7-amido-4-carbamoylmethylcoumarin (pH 7.5, 37°C); Neisseria meningitidis [Weglarz-Tomczak 2013]
- 0.149 mM for 4-Cl-L-Phe-7-amido-4-carbamoylmethylcoumarin (pH 7.5, 37°C); Neisseria meningitidis [Weglarz-Tomczak 2013]
- 0.161 mM for L-2-amino-3-(2-benzothiazolyl)butyric acid-7-amido-4-carbamoylmethylcoumarin (pH 7.5, 37°C); Neisseria meningitidis [Weglarz-Tomczak 2013]
- 0.164 mM for L-Met-7-amido-4-methylcoumarin (pH 8, 37°C); Trypanosoma congolense [Pillay 2013]
- 0.17 mM for L-Leu-4-nitroanilide; Streptococcus salivarius [Midwinter R.G.; Pritchard 1994]
- 0.174 mM for L-Ala-7-amido-4-carbamoylmethylcoumarin (pH 7.5, 37°C); Neisseria meningitidis [Weglarz-Tomczak 2013]
- 0.18 mM for Lys-4-nitroanilide (pH 7.0, 37°C); Brucella melitensis [Contreras-Rodriguez 2003]
- 0.197 mM for L-Ala-2-naphthylamide (pH 8.0, 37°C); Cucumis sativus [Yamauchi 2001]
- 0.2 mM for L-Leu-4-nitroanilide (pH 7.0, 37°C, recombinant enzyme); Escherichia coli [Golich 2006]
- 0.2 mM for L-Lys-4-nitroanilide; Streptococcus salivarius [Midwinter R.G.; Pritchard 1994]
- 0.2-1 mM for Leu-p-nitroanilide (Km is pH-dependent between pH 6 and pH 9, maximum affinity at pH 7.0-7.3); Sus scrofa [Wachsmuth 1966a]
- 0.202 mM for Phe-2-naphthylamide; Homo sapiens [McClellan 1980]
- 0.222 mM for Leu-4-nitroanilide; Bombyx mori [Hua 1998]
- 0.25 mM for 4-Br-L-Phe-7-amido-4-carbamoylmethylcoumarin (pH 7.5, 37°C, value above); Neisseria meningitidis [Weglarz-Tomczak 2013]
- 0.25 mM for Gly-7-amido-4-carbamoylmethylcoumarin (pH 7.5, 37°C, value higher than); Neisseria meningitidis [Weglarz-Tomczak 2013]
- 0.25 mM for L-Gln-7-amido-4-carbamoylmethylcoumarin (pH 7.5, 37°C, value above); Neisseria meningitidis [Weglarz-Tomczak 2013]
- 0.25 mM for L-Leu-4-nitroanilide (pH 7.4, 37°C); Homo sapiens, Sus scrofa [Demaegdt 2006, Vanderheyden 2006]
- 0.25 mM for L-Leu-4-nitroanilide (pH 7.4, 37°C, presence of 0.15 mM EDTA); Sus scrofa [Vanderheyden 2006]
- 0.25 mM for L-Phe-7-amido-4-carbamoylmethylcoumarin (pH 7.5, 37°C, value above); Neisseria meningitidis [Weglarz-Tomczak 2013]
- 0.256 mM for Ala-2-naphthylamide; Homo sapiens [Lalu 1986]
- 0.27 mM for L-Leu-7-amido-4-methylcoumarin; Escherichia coli [Bhosale 2010]
- 0.28 mM for L-Arg-4-nitroanilide (pH 7.0, 37°C, recombinant enzyme); Escherichia coli [Golich 2006]
- 0.31 mM for Gly-7-amido-4-methylcoumarin; Escherichia coli [Bhosale 2010]
- 0.31 mM for L-Met-4-nitroanilide (pH 8.0, 37°C); Cucumis sativus [Yamauchi 2001]
- 0.322 mM for DL-Ala-2-naphthylamide (pH and temperature not specified in the publication); Plasmodium falciparum [Krishnamoorthy 2013]
- 0.327 mM for Phe-2-naphthylamide; Homo sapiens [Lalu 1986]
- 0.329 mM for Tyr-2-naphthylamide; Homo sapiens [Lalu 1986]
- 0.34 mM for L-Met-7-amido-4-methylcoumarin; Escherichia coli [Bhosale 2010]
- 0.35 mM for Ala-4-nitroanilide (pH 7.0, 37°C); Brucella melitensis [Contreras-Rodriguez 2003]
- 0.367 mM for L-His-2-naphthylamide; Homo sapiens [McClellan 1980]
- 0.38 mM for L-Ala-4-nitroanilide (pH 7.0, 37°C, recombinant enzyme); Escherichia coli [Golich 2006]
- 0.382 mM for L-Lys-4-nitroanilide; Escherichia coli [Bhosale 2010]
- 0.41-0.79 mM for Leu-2-naphthylamide; Rattus norvegicus [Wojnarowska 1975]
- 0.43 mM for L-Leu-4-nitroanilide (pH 7.4, 37°C); Homo sapiens [Vanderheyden 2006]
- 0.445 mM for L-Ala-L-Ala-L-Phe-7-amido-4-methylcoumarin; Escherichia coli [Bhosale 2010]
- 0.45 mM for L-Ala-4-nitroanilide (pH 8.0, 37°C); Cucumis sativus [Yamauchi 2001]
- 0.5 mM for Leu-p-nitroanilide; Sus scrofa [Schalk 1994]
- 0.6 mM for L-Ala-4-nitroanilide; Cavia porcellus [Krstanovic 2006]
- 0.6 mM for L-Leu-4-nitroanilide (pH 7.4, 37°C, presence of 0.15 mM EDTA); Homo sapiens [Vanderheyden 2006]
- 0.6-0.76 mM for Leu-Gly; Rattus norvegicus [Wojnarowska 1975]
- 0.6-6 mM for Ala-p-nitroanilide (Km is pH-dependent between pH 6 and pH 9, maximum affinity at pH 7.0-7.3); Sus scrofa [Wachsmuth 1966a]
- 0.617 mM for L-Thr-2-naphthylamide; Homo sapiens [McClellan 1980]
- 0.647 mM for Leu-p-nitroanilide; Homo sapiens [McClellan 1980]
- 0.74 mM for Gly-2-naphthylamide; Escherichia coli [Yoshimoto 1988]
- 0.74 mM for Gly-4-nitroanilide; Homo sapiens [McClellan 1980]
- 0.785 mM for L-Asn-2-naphthylamide; Homo sapiens [McClellan 1980]
- 0.8 mM for Gly-2-naphthylamide (from brain); Rattus norvegicus [Gros 1985]
- 1 mM for Ala-2-naphthylamide; Escherichia coli [Yoshimoto 1988]
- 1 mM for Gly-2-naphthylamide (from kidney); Rattus norvegicus [Gros 1985]
- 1 mM for L-alpha-aminobutyryl-Gly; Rattus norvegicus [Kozak 1982]
- 1 mM for L-Leu-4-nitroanilide (37°C, pH 7.4); Spodoptera litura [Kaur 2007]
- 1.4 mM for L-Ala-4-nitroanilide; Streptococcus salivarius [Midwinter R.G.; Pritchard 1994]
- 1.72 mM for Gly-4-nitroanilide (pH 8.0, 37°C); Cucumis sativus [Yamauchi 2001]
- 14 mM for L-Ala-4-nitroanilide (pH 7.5, 43°C); Novosphingobium capsulatum [Byun 2001]
- 18 mM for L-Ala-D-iso-Gln-meso-DAP(omegaNH2)-D-Ala-D-Ala; Cavia porcellus [Krstanovic 2006]
- 2.1-2.9 mM for Phe-Gly; Rattus norvegicus [Gros 1985]
- 2.33 mM for L-Glu-2-naphthylamide; Homo sapiens [McClellan 1980]
- 2.5 mM for Cys-Gly; Rattus norvegicus [Kozak 1982]
- 2.86 mM for Ala-p-nitroanilide; Escherichia coli [Yoshimoto 1988]
- 3.4 mM for Ala-Gly; Rattus norvegicus [Kozak 1982]
- 4.8 mM for L-cystinyl-bis-Gly; Rattus norvegicus [Kozak 1982]
- 6.7 mM for L-Ala-2-naphthylamide (pH 7.5, 43°C); Novosphingobium capsulatum [Byun 2001]
- 7.83 mM for L-Ser-2-naphthylamide (pH 8.0, 37°C); Cucumis sativus [Yamauchi 2001]
- 9.23 mM for L-Leu-4-nitroanilide (pH 8.0, 37°C); Cucumis sativus [Yamauchi 2001]
- for amino acid amides and amino acyl-p-nitroanilides (influence of organic solvents on substrate binding and hydrolysis); Sus scrofa [Wachsmuth 1966b]

References:
[Schalk 1994] Schalk, C.; d'Orchymont, H.; Jauch, M.F.; Tarnus, C. 3-Amino-2-tetralone derivatives: novel potent and selective inhibitors of aminopeptidase-M (EC 3.4.11.2) (1994), Arch. Biochem. Biophys., 311, 42-46.
[Lalu 1986] Lalu, K.; Lampelo, S.; Vanha-Perttula, T. Characterization of three aminopeptidases purified from maternal serum (1986), Biochim. Biophys. Acta, 873, 190-197.
[Gros 1985] Gros, C.; Giros, B.; Schwartz, J.C. Identification of aminopeptidase M as an enkephalin-inactivating enzyme in rat cerebral membranes (1985), Biochemistry, 24, 2179-2185.
[Midwinter R.G.; Pritchard 1994] Midwinter R.G.; Pritchard, G.G. Aminopeptidase N from Streptococcus salivarius subsp. thermophilus NCDO 573: purification and properties (1994), J. Appl. Bacteriol., 77, 288-295.
[Kozak 1982] Kozak, E.M.; Tate, S.S. Glutathione-degrading enzymes of microvillus membranes (1982), J. Biol. Chem., 257, 6322-6327.
[Huang 1997] Huang, K.; Takahara, S.; Kinouchi, T.; Takeyama, M.; Ishida, T.; Ueyama, H.; Nishi, K.; Ohkubo, I. Alanyl aminopeptidase from human seminal plasma: purification, characterization, and immunohistochemical localization in the male genital tract (1997), J. Biochem., 122, 779-787.
[McClellan 1980] McClellan, J.B.; Garner, C.W. Purification and properties of human intestine alanine aminopeptidase (1980), Biochim. Biophys. Acta, 613, 160-167.
[Hua 1998] Hua, G.; Tsukamoto, K.; Taguchi, R.; Tomita, M.; Miyajima, S.; Ikezawa, H. Characterization of aminopeptidase N from the brush border membrane of the larvae midgut of silkworm, Bombyx mori as a zinc enzyme [published erratum appears in Biochim Biophys Acta 1998 Sep 8;1387(1-2):486 (1998), Biochim. Biophys. Acta, 1383, 301-310.
[Wachsmuth 1966a] Wachsmuth, E.D.; Fritze, I.; Pfleiderer, G. An aminopeptidase occurring in pig kidney. I. An improved method of preparation. Physical and enzymic properties (1966), Biochemistry, 5, 169-174.
[Wachsmuth 1966b] Wachsmuth, E.D.; Fritze, I.; Pfleiderer, G. An aminopeptidase occurring in pig kidney. II. A study on the mechanism of the hydrolysis (1966), Biochemistry, 5, 175-182.
[Tokioka-Terao 1984] Tokioka-Terao, M.; Hiwada, K.; Kokubu, T. Purification and characterization of aminopeptidase N from human plasma (1984), Enzyme, 32, 65-75.
[Wojnarowska 1975] Wojnarowska, F.; Gray, G.M. Intestinal surface peptide hydrolases: identification and characterization of three enzymes from rat brush border (1975), Biochim. Biophys. Acta, 403, 147-160.
[Yoshimoto 1988] Yoshimoto, T.; Tamesa, Y.; Gushi, K.; Murayama, N.; Tsuru, D. An aminopeptidase N from Escherichia coli HB1010: Purification and demonstration that the enzyme possesses arylamidase and peptidase activities (1988), Agric. Biol. Chem., 52, 217-225.
[Contreras-Rodriguez 2003] Contreras-Rodriguez, A.; Ramirez-Zavala, B.; Contreras, A.; Schurig, G.G.; Sriranganathan, N.; Lopez-Merino, A. Purification and characterization of an immunogenic aminopeptidase of Brucella melitensis (2003), Infect. Immun., 71, 5238-5244.
[Byun 2001] Byun, T; Tang, M.; Sloma, A.; Brown, K.M.; Marumoto, C.; Fujii, M.; Blinkovsky, A.M. Aminopeptidase from Sphingomonas capsulata (2001), J. Biol. Chem., 276, 17902-17907.
[Yamauchi 2001] Yamauchi, Y.; Ejiri, Y.; Tanaka, K. Purification of an aminopeptidase preferentially releasing N-terminal alanine from cucumber leaves and its identification as a plant aminopeptidase N (2001), Biosci. Biotechnol. Biochem., 65, 2802-2805.
[Umetsu 2003] Umetsu, H.; Arai, M.; Ota, T.; Kudo, R.; Sugiura, H.; Ishiyama, H.; Sasaki, K. Purification and properties of an aminopeptidase from the mid-gut gland of scallop (Patinopecten yessoensis) (2003), Comp. Biochem. Physiol. B, 136B, 935-942.
[Shitomi 2006] Shitomi, Y.; Hayakawa, T.; Hossain, D.M.; Higuchi, M.; Miyamoto, K.; Nakanishi, K.; Sato, R.; Hori, H. A novel 96-kDa aminopeptidase localized on epithelial cell membranes of Bombyx mori midgut, which binds to Cry1Ac toxin of Bacillus thuringiensis (2006), J. Biochem., 139, 223-233.
[Krstanovic 2006] Krstanovic, M.; Brgles, M.; Halassy, B.; Frkanec, R.; Vrdoljak, A.; Branovic, K.; Tomasic, J.; Benedetti, F. Purification and characterization of L,(L/D)-aminopeptidase from guinea pig serum (2006), Prep. Biochem. Biotechnol., 36, 175-195.
[Golich 2006] Golich, F.C.; Han, M.; Crowder, M.W. Over-expression, purification, and characterization of aminopeptidase N from Escherichia coli (2006), Protein Expr. Purif., 47, 634-639.
[Albrecht 2006] Albrecht, S.; Defoin, A.; Salomon, E.; Tarnus, C.; Wetterholm, A.; Haeggstroem, J.Z. Synthesis and structure activity relationships of novel non-peptidic metallo-aminopeptidase inhibitors (2006), Bioorg. Med. Chem., 14, 7241-7257.
[Hatanaka 2007] Hatanaka, T.; Arima, J.; Uraji, M.; Uesugi, Y.; Iwabuchi, M. Characterization, cloning, sequencing, and expression of an aminopeptidase N from Streptomyces sp. TH-4 (2007), Appl. Microbiol. Biotechnol., 74, 347-356.
[Demaegdt 2006] Demaegdt, H.; Lenaerts, P.J.; Swales, J.; De Backer, J.P.; Laeremans, H.; Le, M.T.; Kersemans, K.; Vogel, L.K.; Michotte, Y.; Vanderheyden, P.; Vauquelin, G. Angiotensin AT4 receptor ligand interaction with cystinyl aminopeptidase and aminopeptidase N: [125I]angiotensin IV only binds to the cystinyl aminopeptidase apo-enzyme (2006), Eur. J. Pharmacol., 546, 19-27.
[Vanderheyden 2006] Vanderheyden, P.M.; Demaegdt, H.; Swales, J.; Lenaerts, P.J.; De Backer, J.P.; Vogel, L.K.; Vauquelin, G. Synergistic inhibition of the enzymatic activity of aminopeptidase N by divalent metal ion chelators (2006), Fundam. Clin. Pharmacol., 20, 613-619.
[Kaur 2007] Kaur, R.; Agrawal, N.; Bhatnagar, R. Purification and characterization of aminopeptidase N from Spodoptera litura expressed in Sf21 insect cells (2007), Protein Expr. Purif., 54, 267-274.
[Li 2008] Li, S.H.; Li, G.; Huang, H.M.; Xiong, F.; Liu, C.M.; Tu, G.G. The synthesis and preliminary activity assay in vitro of peptide-like derivatives as APN inhibitors (2008), Arch. Pharm. Res., 31, 1231-1239.
[Wang 2008] Wang, Q.; Chen, M.; Zhu, H.; Zhang, J.; Fang, H.; Wang, B.; Xu, W. Design, synthesis, and QSAR studies of novel lysine derives as amino-peptidase N/CD13 inhibitors (2008), Bioorg. Med. Chem., 16, 5473-5481.
[Tu 2008] Tu, G.; Li, S.; Huang, H.; Li, G.; Xiong, F.; Mai, X.; Zhu, H.; Kuang, B.; Xu, W.F. Novel aminopeptidase N inhibitors derived from 1,3,4-thiadiazole scaffold (2008), Bioorg. Med. Chem., 16, 6663-6668.
[Shang 2008b] Shang, L.; Wang, Q.; Fang, H.; Mu, J.; Wang, X.; Yuan, Y.; Wang, B.; Xu, W. Novel 3-phenylpropane-1,2-diamine derivates as inhibitors of aminopeptidase N (APN) (2008), Bioorg. Med. Chem., 16, 9984-9990.
[Shang 2009] Shang, L.; Fang, H.; Zhu, H.; Wang, X.; Wang, Q.; Mu, J.; Wang, B.; Kishioka, S.; Xu, W. Design, synthesis and SAR studies of tripeptide analogs with the scaffold 3-phenylpropane-1,2-diamine as aminopeptidase N/CD13 inhibitors (2009), Bioorg. Med. Chem., 17, 2775-2784.
[Li 2009a] Li, X.; Wang, J.; Li, J.; Wu, J.; Li, Y.; Zhu, H.; Fan, R.; Xu, W. Novel aminopeptidase N inhibitors derived from antineoplaston AS2-5 (Part I) (2009), Bioorg. Med. Chem., 17, 3053-3060.
[Li 2009b] Li, X.; Wang, Y.; Wu, J.; Li, Y.; Wang, Q.; Xu, W. Novel aminopeptidase N inhibitors derived from antineoplaston AS2-5 (Part II) (2009), Bioorg. Med. Chem., 17, 3061-3071.
[Zhang 2008b] Zhang, X.; Xu, W. Aminopeptidase N (APN/CD13) as a target for anti-cancer agent design (2008), Curr. Med. Chem., 15, 2850-2865.
[Li 2009c] Li, S.H.; Li, G.; Huang, H.M.; Xiong, F.; Mai, X.; Kuang, B.H.; Liu, C.M.; Tu, G.G. Synthesis of 1,3,4-thiadiazole derivatives as aminopeptidase N inhibitors (2009), Pharmazie, 64, 67-70.
[Bhosale 2010] Bhosale, M.; Pande, S.; Kumar, A.; Kairamkonda, S.; Nandi, D. Characterization of two M17 family members in Escherichia coli, Peptidase A and Peptidase B (2010), Biochem. Biophys. Res. Commun., 395, 76-81.
[Yang 2009] Yang, K.; Wang, Q.; Su, L.; Fang, H.; Wang, X.; Gong, J.; Wang, B.; Xu, W. Design and synthesis of novel chloramphenicol amine derivatives as potent aminopeptidase N (APN/CD13) inhibitors (2009), Bioorg. Med. Chem., 17, 3810-3817.
[Liu 2009a] Liu, Y.; Shang, L.; Fang, H.; Zhu, H.; Mu, J.; Wang, Q.; Wang, X.; Yuan, Y.; Xu, W. Design, synthesis, and preliminary studies of the activity of novel derivatives of N-cinnamoyl-L-aspartic acid as inhibitors of aminopeptidase N/CD13 (2009), Bioorg. Med. Chem., 17, 7398-7404.
[Grzywa 2010b] Grzywa, R.; Sokol, A.M.; Sienczyk, M.; Radziszewicz, M.; Kosciolek, B.; Carty, M.P.; Oleksyszyn, J. New aromatic monoesters of alpha-aminoaralkylphosphonic acids as inhibitors of aminopeptidase N/CD13 (2010), Bioorg. Med. Chem., 18, 2930-2936.
[Inagaki 2010] Inagaki, Y.; Tang, W.; Zhang, L.; Du, G.; Xu, W.; Kokudo, N. Novel aminopeptidase N (APN/CD13) inhibitor 24F can suppress invasion of hepatocellular carcinoma cells as well as angiogenesis (2010), Biosci. Trends, 4, 56-60.
[Weglarz-Tomczak 2013] Weglarz-Tomczak, E.; Poreba, M.; Byzia, A.; Berlicki, L.; Nocek, B.; Mulligan, R.; Joachimiak, A.; Drag, M.; Mucha, A. An integrated approach to the ligand binding specificity of Neisseria meningitidis M1 alanine aminopeptidase by fluorogenic substrate profiling, inhibitory studies and molecular modeling (2013), Biochimie, 95, 419-428.
[Krishnamoorthy 2013] Krishnamoorthy, M.; Achary, A. Exploration of Sitagliptin as a potential inhibitor for the M1 Alanine aminopeptidase enzyme in Plasmodium falciparum using computational docking (2013), Bioinformation, 9, 293-298.
[Pillay 2013] Pillay, D.; Boulange, A.F.; Coustou, V.; Baltz, T.; Coetzer, T.H. Recombinant expression and biochemical characterisation of two alanyl aminopeptidases of Trypanosoma congolense (2013), Exp. Parasitol., 135, 675-684.
[Gong 2016] Gong, Q.; Shi, W.; Li, L.; Ma, H. Leucine aminopeptidase may contribute to the intrinsic resistance of cancer cells toward cisplatin as revealed by an ultrasensitive fluorescent probe (2016), Chem. Sci., 7, 788-792 .